Organism: Borrelia garinii subsp. bavariensis (strain ATCC BAA-2496 / DSM 23469 / PBi) (Borreliella bavariensis)

Sub-pathway: glycine from L-serine
Step 1 of 1: Serine hydroxymethyltransferase, gene glyA (BG0614), UniProt Q660S1, EC 2.1.2.1
  (6R)-5,10-methylene-5,6,7,8-tetrahydrofolate + glycine + H2O = (6S)-5,6,7,8-tetrahydrofolate + L-serine [RHEA:15481]
  Cofactors: pyridoxal 5'-phosphate
  Location: Cytoplasm
  Function: Catalyzes the reversible interconversion of serine and glycine with tetrahydrofolate (THF) serving as the one-carbon carrier. This reaction serves as the major source of one-carbon groups required for the biosynthesis of purines, thymidylate, methionine, and other important biomolecules. Also exhibits THF-independent aldolase activity toward beta-hydroxyamino acids, producing glycine and aldehydes, via a retro-aldol mechanism.
  Evidence for the pathway: by sequence model

Pathway: glycine biosynthesis (amino-acid biosynthesis) in Borrelia garinii subsp. bavariensis (strain ATCC BAA-2496 / DSM 23469 / PBi) (Borreliella bavariensis).
